Gain-of-function TLR7 and loss-of-function A20 gene variants identify a novel pathway for Mendelian lupus and lupus nephritis
Gain-of-function TLR7 and loss-of-function A20 gene variants identify a novel pathway for Mendelian lupus and lupus nephritis. Priscila Villalvazo, et al. Clin Kidney J. 2022 Nov;15(11):1973-1980. PMC9613427, F1

LOF TNFAIP3 variants, GOF TLR7 variants and LN. B lymphocytes are central players in SLE. Degradation of guanosine triphosphate (GTP) from processed ssRNA yields guanosine and 2¢,3¢-cyclophosphate guanosine monophosphate (cGMP) that are recognized by the BCR and ssRNA is endocytosed complexed with BCR and delivered to endosomes, thus allowing ssRNA interaction with TLR7. TLR7 then recruits the adaptor Myd88 and signals to activate NF-κB and IRF7, leading to synthesis and secretion of cytokines (yellow, green, red dots) and type I IFN (T1-INF, blue dots). The TNFAIP3 gene encodes the A20 protein, a negative regulator of NF-κB (and of NF-κB association with IRF7), contributing to B-cell tolerance []. GOF variants of TLR7 break B-cell tolerance, leading to SLE, as exemplified by Y264H, F507L and R28G []. TLR7 GOF variants may disrupt B-cell tolerance resulting in increased proliferation of autoimmune B cells, antigen presentation to autoreactive T cells, differentiation to plasma cells and cytokine production [, ]. Cytokines contribute to inflammation, while T1-INF endocrine or paracrine (from activated DCs []) loops decisively contribute to loss of tolerance. The introduction of the TLR7-Y264H variant in mice resulted in SLE characterized by autoimmunity, tissue injury and inflammation, including LN, and this was prevented by Myd88 deficiency []. Also recently, LOF mutations in TNFAIP3 decisively contribute to loss of tolerance and LN []. BCR: B-cell receptor; IFNAR: interferon-α/β receptor; ssRNA: single-stranded RNA.

Automatic matches of the figure's words to Homo sapiens gene names (unchecked): MYD88, BCR, IRF7, TLR7
Automatic matches of the figure's words to Mus musculus gene names (unchecked): oh, Myd88, Bcr, Irf7, Tlr7
